Organism: Mus musculus

Receptors in cell-cell communication lists:
Itga5 (Integrin alpha-5): listed by ConnectomeDB2025; PMID 29330021
Itgb1 (Integrin beta-1): listed by ConnectomeDB2025; PMID 29330021

Ligand: Ccn4
Protein name: CCN family member 4